vps51, vacuolar protein sorting 51 homolog (S. cerevisiae) (Danio rerio)

Lipid-related gene in the LIPID MAPS Proteome Database (LMP012058). Gene ID 559339. UniProt Q155U0.

Synonyms: ffr; c11orf2; fi30b05; wu:fi30b05
Alternate names: vacuolar protein sorting-associated protein 51 homolog; fat free; fat-free; protein fat-free
Disruption Phenotype: Larvae are morphologically indistinguishable from wild-type sibling larvae, but their absorption of lipids is severely impaired. {ECO:0000269 PubMed:16581006}.
Function: May act as a component of the GARP complex that is involved in retrograde transport from early and late endosomes to the trans-Golgi network (TGN). Regulator of vesicle recycling and protein sorting. Required for both Golgi structure and vesicular trafficking, and ultimately lipid transport. {ECO:0000269 PubMed:16581006}.
Similarity: Belongs to the VPS51 family. {ECO:0000305}.
Subcellular Location: Golgi apparatus, trans-Golgi network {ECO:0000269 PubMed:16581006}. Note=Also localizes in perinuclear region.
Subunit: Component of the Golgi-associated retrograde protein (GARP) complex. {ECO:0000250}.
Tissue Specificity: Ubiquitously expressed in adult. {ECO:0000269 PubMed:16581006}.
GO function: ADP-ribosylation factor binding (IPI)
GO process: Golgi organization (IMP); Golgi vesicle transport (IMP); lipid digestion (IMP); lipid transport (IEA); protein transport (IEA); regulation of phospholipase activity (IMP)
GO component: Golgi apparatus (IEA)
Domains: Cullin repeat-like-containing domain